Brassinosteroid biosynthesis (SABIO-RK pathway)

1. NADPH + O2 + Campesterol <-> H2O + NADP+ + 22alpha-Hydroxy-campesterol
   With NADH or NADPH as one donor, and incorporation of one atom of oxygen (EC 1.14.13): Arabidopsis thaliana CYP90B1 (O64989)
2. NADPH + O2 + Campestanol <-> H2O + NADP+ + 6-Deoxocathasterone
   With NADH or NADPH as one donor, and incorporation of one atom of oxygen (EC 1.14.13): Arabidopsis thaliana CYP90B1 (O64989)